SEC24B: pathway-derived functional interactions
Reactome functional interaction network. Organism: Homo sapiens.

SEC24B acts on and is acted on by [catalysis, same complex, shared input] SAR1B, SEC13, SEC23A, SEC24C, SEC24D, SEC31A.
SEC24B acts on and is acted on by [catalysis, shared input] SEC24A.
SEC24B acts on and is inhibited (-) by [catalysis, inhibition, same complex, shared input] B2M, HLA-A, HLA-B, HLA-C, HLA-E, HLA-F, HLA-G, HLA-H.
SEC24B is acted on by [catalysis] ANKRD28, CSNK1D, PPP6C, PPP6R1, PPP6R3.
SEC24B is functionally linked, without direction, to [same complex, same reaction] TRAPPC2B.
SEC24B is functionally linked, without direction, to [same complex, shared input] AREG, CD59, CD74, CNIH1, CNIH2, CNIH3, COL7A1, CTSC, CTSZ, F5, F8, FOLR1, GOLGA2, GORASP1, GOSR2, GRIA1, HLA-DPA1, HLA-DPB1, HLA-DQA1, HLA-DQA2, HLA-DQB1, HLA-DQB2, HLA-DRA, HLA-DRB1, HLA-DRB3, HLA-DRB4, HLA-DRB5, LMAN1, MCFD2, RAB1A, SCAP, SEC16A, SEC16B, SEC22B, SEC23IP, SERPINA1, SREBF1, SREBF2, STX5, TFG, TGFA, TMED10, TMED2, TRAPPC1, TRAPPC10, TRAPPC2L, TRAPPC3, TRAPPC4, TRAPPC5, TRAPPC6A, TRAPPC6B, TRAPPC9, USO1.
SEC24B is inhibited by (-) [inhibition] ATG14, BECN1, PIK3C3, PIK3R4.